Thiamin exchange in an organism that the file does not name
Subsystem of OptFlux repository model iAK692, a genome-scale metabolic model of an organism that the file does not name. It holds 2 reactions.

1. Thiamine transport via diffusion (extracellular to periplasm)
   thiamin [cytosol] ⇌ thiamin [extra_organism] Closed in the default model.

Boundary reactions, extra_organism, closed by default: thiamin.